alpha-pinene (part 14 of 25)
Homo sapiens, Comparative Toxicogenomics Database, MeSH C005451

- [Air Pollutants results in increased abundance of [Acrolein co-treated with methacrylaldehyde co-treated with alpha-pinene co-treated with Ozone]] which results in increased expression of MYO1C mRNA (PMID 32699268)
- [Acrolein co-treated with methacrylaldehyde co-treated with alpha-pinene co-treated with Ozone] results in decreased expression of MYO9B mRNA (PMID 32699268)
- [Air Pollutants results in increased abundance of [Acrolein co-treated with methacrylaldehyde co-treated with alpha-pinene co-treated with Ozone]] which results in decreased expression of MYO9B mRNA (PMID 32699268)
- [Acrolein co-treated with methacrylaldehyde co-treated with alpha-pinene co-treated with Ozone] results in increased oxidation of NAA10 mRNA (PMID 32699268)
- [Air Pollutants results in increased abundance of [Acrolein co-treated with methacrylaldehyde co-treated with alpha-pinene co-treated with Ozone]] which results in increased oxidation of NAA10 mRNA (PMID 32699268)
- [Acrolein co-treated with methacrylaldehyde co-treated with alpha-pinene co-treated with Ozone] results in increased expression of NAA38 mRNA (PMID 32699268)
- [Air Pollutants results in increased abundance of [Acrolein co-treated with methacrylaldehyde co-treated with alpha-pinene co-treated with Ozone]] which results in increased expression of NAA38 mRNA (PMID 32699268)
- [Acrolein co-treated with methacrylaldehyde co-treated with alpha-pinene co-treated with Ozone] results in increased expression of NAA50 mRNA (PMID 32699268)
- [Air Pollutants results in increased abundance of [Acrolein co-treated with methacrylaldehyde co-treated with alpha-pinene co-treated with Ozone]] which results in increased expression of NAA50 mRNA (PMID 32699268)
- [Acrolein co-treated with methacrylaldehyde co-treated with alpha-pinene co-treated with Ozone] results in decreased expression of NABP1 mRNA (PMID 32699268)
- [Air Pollutants results in increased abundance of [Acrolein co-treated with methacrylaldehyde co-treated with alpha-pinene co-treated with Ozone]] which results in decreased expression of NABP1 mRNA (PMID 32699268)
- [Acrolein co-treated with methacrylaldehyde co-treated with alpha-pinene co-treated with Ozone] results in increased expression of NACA mRNA (PMID 32699268)
- [Air Pollutants results in increased abundance of [Acrolein co-treated with methacrylaldehyde co-treated with alpha-pinene co-treated with Ozone]] which results in increased expression of NACA mRNA (PMID 32699268)
- [Acrolein co-treated with methacrylaldehyde co-treated with alpha-pinene co-treated with Ozone] results in decreased expression of NACC2 mRNA (PMID 32699268)
- [Air Pollutants results in increased abundance of [Acrolein co-treated with methacrylaldehyde co-treated with alpha-pinene co-treated with Ozone]] which results in decreased expression of NACC2 mRNA (PMID 32699268)
- [Acrolein co-treated with methacrylaldehyde co-treated with alpha-pinene co-treated with Ozone] results in decreased expression of NADK2 mRNA (PMID 32699268)
- [Air Pollutants results in increased abundance of [Acrolein co-treated with methacrylaldehyde co-treated with alpha-pinene co-treated with Ozone]] which results in decreased expression of NADK2 mRNA (PMID 32699268)
- [Acrolein co-treated with methacrylaldehyde co-treated with alpha-pinene co-treated with Ozone] results in increased expression of NARS1 mRNA (PMID 32699268)
- [Air Pollutants results in increased abundance of [Acrolein co-treated with methacrylaldehyde co-treated with alpha-pinene co-treated with Ozone]] which results in increased expression of NARS1 mRNA (PMID 32699268)
- [Acrolein co-treated with methacrylaldehyde co-treated with alpha-pinene co-treated with Ozone] results in increased oxidation of NASP mRNA (PMID 32699268)
- [Air Pollutants results in increased abundance of [Acrolein co-treated with methacrylaldehyde co-treated with alpha-pinene co-treated with Ozone]] which results in increased oxidation of NASP mRNA (PMID 32699268)
- [Acrolein co-treated with methacrylaldehyde co-treated with alpha-pinene co-treated with Ozone] results in increased expression of NAT1 mRNA (PMID 32699268)
- [Air Pollutants results in increased abundance of [Acrolein co-treated with methacrylaldehyde co-treated with alpha-pinene co-treated with Ozone]] which results in increased expression of NAT1 mRNA (PMID 32699268)
- [Acrolein co-treated with methacrylaldehyde co-treated with alpha-pinene co-treated with Ozone] results in increased oxidation of NBN mRNA (PMID 32699268)
- [Air Pollutants results in increased abundance of [Acrolein co-treated with methacrylaldehyde co-treated with alpha-pinene co-treated with Ozone]] which results in increased oxidation of NBN mRNA (PMID 32699268)
- [Acrolein co-treated with methacrylaldehyde co-treated with alpha-pinene co-treated with Ozone] results in increased expression of and results in increased oxidation of NBPF26 mRNA (PMID 32699268)
- [Air Pollutants results in increased abundance of [Acrolein co-treated with methacrylaldehyde co-treated with alpha-pinene co-treated with Ozone]] which results in increased expression of and results in increased oxidation of NBPF26 mRNA (PMID 32699268)
- [Acrolein co-treated with methacrylaldehyde co-treated with alpha-pinene co-treated with Ozone] results in increased oxidation of NCAPD2 mRNA (PMID 32699268)
- [Air Pollutants results in increased abundance of [Acrolein co-treated with methacrylaldehyde co-treated with alpha-pinene co-treated with Ozone]] which results in increased oxidation of NCAPD2 mRNA (PMID 32699268)
- [Acrolein co-treated with methacrylaldehyde co-treated with alpha-pinene co-treated with Ozone] results in decreased expression of NCL mRNA (PMID 32699268)
- [Air Pollutants results in increased abundance of [Acrolein co-treated with methacrylaldehyde co-treated with alpha-pinene co-treated with Ozone]] which results in decreased expression of NCL mRNA (PMID 32699268)
- [Acrolein co-treated with methacrylaldehyde co-treated with alpha-pinene co-treated with Ozone] results in decreased expression of NCOA2 mRNA (PMID 32699268)
- [Air Pollutants results in increased abundance of [Acrolein co-treated with methacrylaldehyde co-treated with alpha-pinene co-treated with Ozone]] which results in decreased expression of NCOA2 mRNA (PMID 32699268)
- [Acrolein co-treated with methacrylaldehyde co-treated with alpha-pinene co-treated with Ozone] results in decreased expression of NCOR1 mRNA (PMID 32699268)
- [Air Pollutants results in increased abundance of [Acrolein co-treated with methacrylaldehyde co-treated with alpha-pinene co-treated with Ozone]] which results in decreased expression of NCOR1 mRNA (PMID 32699268)
- [Acrolein co-treated with methacrylaldehyde co-treated with alpha-pinene co-treated with Ozone] results in decreased expression of and results in increased oxidation of NCOR2 mRNA (PMID 32699268)
- [Air Pollutants results in increased abundance of [Acrolein co-treated with methacrylaldehyde co-treated with alpha-pinene co-treated with Ozone]] which results in decreased expression of and results in increased oxidation of NCOR2 mRNA (PMID 32699268)
- [Acrolein co-treated with methacrylaldehyde co-treated with alpha-pinene co-treated with Ozone] results in increased expression of NDE1 mRNA (PMID 32699268)
- [Air Pollutants results in increased abundance of [Acrolein co-treated with methacrylaldehyde co-treated with alpha-pinene co-treated with Ozone]] which results in increased expression of NDE1 mRNA (PMID 32699268)
- [Acrolein co-treated with methacrylaldehyde co-treated with alpha-pinene co-treated with Ozone] results in increased oxidation of NDRG1 mRNA (PMID 32699268)
- [Air Pollutants results in increased abundance of [Acrolein co-treated with methacrylaldehyde co-treated with alpha-pinene co-treated with Ozone]] which results in increased oxidation of NDRG1 mRNA (PMID 32699268)
- [Acrolein co-treated with methacrylaldehyde co-treated with alpha-pinene co-treated with Ozone] results in increased expression of NDUFAF8 mRNA (PMID 32699268)
- [Air Pollutants results in increased abundance of [Acrolein co-treated with methacrylaldehyde co-treated with alpha-pinene co-treated with Ozone]] which results in increased expression of NDUFAF8 mRNA (PMID 32699268)
- [Acrolein co-treated with methacrylaldehyde co-treated with alpha-pinene co-treated with Ozone] results in increased expression of NDUFC1 mRNA (PMID 32699268)
- [Air Pollutants results in increased abundance of [Acrolein co-treated with methacrylaldehyde co-treated with alpha-pinene co-treated with Ozone]] which results in increased expression of NDUFC1 mRNA (PMID 32699268)
- [Acrolein co-treated with methacrylaldehyde co-treated with alpha-pinene co-treated with Ozone] results in increased expression of and results in increased oxidation of NDUFS1 mRNA (PMID 32699268)
- [Air Pollutants results in increased abundance of [Acrolein co-treated with methacrylaldehyde co-treated with alpha-pinene co-treated with Ozone]] which results in increased expression of and results in increased oxidation of NDUFS1 mRNA (PMID 32699268)
- [Acrolein co-treated with methacrylaldehyde co-treated with alpha-pinene co-treated with Ozone] results in increased expression of and results in increased oxidation of NEAT1 mRNA (PMID 32699268)
- [Air Pollutants results in increased abundance of [Acrolein co-treated with methacrylaldehyde co-treated with alpha-pinene co-treated with Ozone]] which results in increased expression of and results in increased oxidation of NEAT1 mRNA (PMID 32699268)
- [Acrolein co-treated with methacrylaldehyde co-treated with alpha-pinene co-treated with Ozone] results in decreased expression of NEDD1 mRNA (PMID 32699268)
- [Air Pollutants results in increased abundance of [Acrolein co-treated with methacrylaldehyde co-treated with alpha-pinene co-treated with Ozone]] which results in decreased expression of NEDD1 mRNA (PMID 32699268)
- [Acrolein co-treated with methacrylaldehyde co-treated with alpha-pinene co-treated with Ozone] results in decreased expression of NEDD4 mRNA (PMID 32699268)
- [Air Pollutants results in increased abundance of [Acrolein co-treated with methacrylaldehyde co-treated with alpha-pinene co-treated with Ozone]] which results in decreased expression of NEDD4 mRNA (PMID 32699268)
- [Acrolein co-treated with methacrylaldehyde co-treated with alpha-pinene co-treated with Ozone] results in decreased expression of NEK6 mRNA (PMID 32699268)
- [Air Pollutants results in increased abundance of [Acrolein co-treated with methacrylaldehyde co-treated with alpha-pinene co-treated with Ozone]] which results in decreased expression of NEK6 mRNA (PMID 32699268)
- [Acrolein co-treated with methacrylaldehyde co-treated with alpha-pinene co-treated with Ozone] results in increased oxidation of NELFA mRNA (PMID 32699268)
- [Air Pollutants results in increased abundance of [Acrolein co-treated with methacrylaldehyde co-treated with alpha-pinene co-treated with Ozone]] which results in increased oxidation of NELFA mRNA (PMID 32699268)
- [Acrolein co-treated with methacrylaldehyde co-treated with alpha-pinene co-treated with Ozone] results in increased oxidation of NELFE mRNA (PMID 32699268)
- [Air Pollutants results in increased abundance of [Acrolein co-treated with methacrylaldehyde co-treated with alpha-pinene co-treated with Ozone]] which results in increased oxidation of NELFE mRNA (PMID 32699268)
- [Acrolein co-treated with methacrylaldehyde co-treated with alpha-pinene co-treated with Ozone] results in increased expression of and results in increased oxidation of NEURL4 mRNA (PMID 32699268)
- [Air Pollutants results in increased abundance of [Acrolein co-treated with methacrylaldehyde co-treated with alpha-pinene co-treated with Ozone]] which results in increased expression of and results in increased oxidation of NEURL4 mRNA (PMID 32699268)
- [Acrolein co-treated with methacrylaldehyde co-treated with alpha-pinene co-treated with Ozone] results in decreased expression of NF2 mRNA (PMID 32699268)
- [Air Pollutants results in increased abundance of [Acrolein co-treated with methacrylaldehyde co-treated with alpha-pinene co-treated with Ozone]] which results in decreased expression of NF2 mRNA (PMID 32699268)
- [Acrolein co-treated with methacrylaldehyde co-treated with alpha-pinene co-treated with Ozone] results in decreased expression of NFAT5 mRNA (PMID 32699268)
- [Air Pollutants results in increased abundance of [Acrolein co-treated with methacrylaldehyde co-treated with alpha-pinene co-treated with Ozone]] which results in decreased expression of NFAT5 mRNA (PMID 32699268)
- [Acrolein co-treated with methacrylaldehyde co-treated with alpha-pinene co-treated with Ozone] results in decreased expression of NFATC3 mRNA (PMID 32699268)
- [Air Pollutants results in increased abundance of [Acrolein co-treated with methacrylaldehyde co-treated with alpha-pinene co-treated with Ozone]] which results in decreased expression of NFATC3 mRNA (PMID 32699268)
- [Acrolein co-treated with methacrylaldehyde co-treated with alpha-pinene co-treated with Ozone] results in increased oxidation of NFE2L2 mRNA (PMID 32699268)
- [Air Pollutants results in increased abundance of [Acrolein co-treated with methacrylaldehyde co-treated with alpha-pinene co-treated with Ozone]] which results in increased oxidation of NFE2L2 mRNA (PMID 32699268)
- [Acrolein co-treated with methacrylaldehyde co-treated with alpha-pinene co-treated with Ozone] results in decreased expression of NFIC mRNA (PMID 32699268)
- [Air Pollutants results in increased abundance of [Acrolein co-treated with methacrylaldehyde co-treated with alpha-pinene co-treated with Ozone]] which results in decreased expression of NFIC mRNA (PMID 32699268)
- [Acrolein co-treated with methacrylaldehyde co-treated with alpha-pinene co-treated with Ozone] results in increased oxidation of NFKBIB mRNA (PMID 32699268)
- [Air Pollutants results in increased abundance of [Acrolein co-treated with methacrylaldehyde co-treated with alpha-pinene co-treated with Ozone]] which results in increased oxidation of NFKBIB mRNA (PMID 32699268)
- [Acrolein co-treated with methacrylaldehyde co-treated with alpha-pinene co-treated with Ozone] results in increased oxidation of NFKBIL1 mRNA (PMID 32699268)
- [Air Pollutants results in increased abundance of [Acrolein co-treated with methacrylaldehyde co-treated with alpha-pinene co-treated with Ozone]] which results in increased oxidation of NFKBIL1 mRNA (PMID 32699268)
- [Acrolein co-treated with methacrylaldehyde co-treated with alpha-pinene co-treated with Ozone] results in decreased expression of NFKBIZ mRNA (PMID 32699268)
- [Air Pollutants results in increased abundance of [Acrolein co-treated with methacrylaldehyde co-treated with alpha-pinene co-treated with Ozone]] which results in decreased expression of NFKBIZ mRNA (PMID 32699268)
- [Acrolein co-treated with methacrylaldehyde co-treated with alpha-pinene co-treated with Ozone] results in increased oxidation of NGFR mRNA (PMID 32699268)
- [Air Pollutants results in increased abundance of [Acrolein co-treated with methacrylaldehyde co-treated with alpha-pinene co-treated with Ozone]] which results in increased oxidation of NGFR mRNA (PMID 32699268)
- [Acrolein co-treated with methacrylaldehyde co-treated with alpha-pinene co-treated with Ozone] results in increased oxidation of NHERF1 mRNA (PMID 32699268)
- [Air Pollutants results in increased abundance of [Acrolein co-treated with methacrylaldehyde co-treated with alpha-pinene co-treated with Ozone]] which results in increased oxidation of NHERF1 mRNA (PMID 32699268)
- [Acrolein co-treated with methacrylaldehyde co-treated with alpha-pinene co-treated with Ozone] results in decreased expression of and results in increased oxidation of NIN mRNA (PMID 32699268)
- [Air Pollutants results in increased abundance of [Acrolein co-treated with methacrylaldehyde co-treated with alpha-pinene co-treated with Ozone]] which results in decreased expression of and results in increased oxidation of NIN mRNA (PMID 32699268)
- [Acrolein co-treated with methacrylaldehyde co-treated with alpha-pinene co-treated with Ozone] results in increased oxidation of NIPA2 mRNA (PMID 32699268)
- [Air Pollutants results in increased abundance of [Acrolein co-treated with methacrylaldehyde co-treated with alpha-pinene co-treated with Ozone]] which results in increased oxidation of NIPA2 mRNA (PMID 32699268)
- [Acrolein co-treated with methacrylaldehyde co-treated with alpha-pinene co-treated with Ozone] results in increased oxidation of NIPBL-DT mRNA (PMID 32699268)
- [Air Pollutants results in increased abundance of [Acrolein co-treated with methacrylaldehyde co-treated with alpha-pinene co-treated with Ozone]] which results in increased oxidation of NIPBL-DT mRNA (PMID 32699268)
- [Acrolein co-treated with methacrylaldehyde co-treated with alpha-pinene co-treated with Ozone] results in increased expression of NIT1 mRNA (PMID 32699268)
- [Air Pollutants results in increased abundance of [Acrolein co-treated with methacrylaldehyde co-treated with alpha-pinene co-treated with Ozone]] which results in increased expression of NIT1 mRNA (PMID 32699268)
- [Acrolein co-treated with methacrylaldehyde co-treated with alpha-pinene co-treated with Ozone] results in decreased expression of NKRF mRNA (PMID 32699268)
- [Air Pollutants results in increased abundance of [Acrolein co-treated with methacrylaldehyde co-treated with alpha-pinene co-treated with Ozone]] which results in decreased expression of NKRF mRNA (PMID 32699268)
- [Acrolein co-treated with methacrylaldehyde co-treated with alpha-pinene co-treated with Ozone] results in increased oxidation of NLN mRNA (PMID 32699268)
- [Air Pollutants results in increased abundance of [Acrolein co-treated with methacrylaldehyde co-treated with alpha-pinene co-treated with Ozone]] which results in increased oxidation of NLN mRNA (PMID 32699268)
- [Acrolein co-treated with methacrylaldehyde co-treated with alpha-pinene co-treated with Ozone] results in increased oxidation of NLRC5 mRNA (PMID 32699268)
- [Air Pollutants results in increased abundance of [Acrolein co-treated with methacrylaldehyde co-treated with alpha-pinene co-treated with Ozone]] which results in increased oxidation of NLRC5 mRNA (PMID 32699268)
- [Acrolein co-treated with methacrylaldehyde co-treated with alpha-pinene co-treated with Ozone] results in decreased expression of NLRP1 mRNA (PMID 32699268)
- [Air Pollutants results in increased abundance of [Acrolein co-treated with methacrylaldehyde co-treated with alpha-pinene co-treated with Ozone]] which results in decreased expression of NLRP1 mRNA (PMID 32699268)
- [Acrolein co-treated with methacrylaldehyde co-treated with alpha-pinene co-treated with Ozone] results in decreased expression of and results in increased oxidation of NLRP2 mRNA (PMID 32699268)
- [Air Pollutants results in increased abundance of [Acrolein co-treated with methacrylaldehyde co-treated with alpha-pinene co-treated with Ozone]] which results in decreased expression of and results in increased oxidation of NLRP2 mRNA (PMID 32699268)
- [Acrolein co-treated with methacrylaldehyde co-treated with alpha-pinene co-treated with Ozone] results in decreased expression of NOC3L mRNA (PMID 32699268)
- [Air Pollutants results in increased abundance of [Acrolein co-treated with methacrylaldehyde co-treated with alpha-pinene co-treated with Ozone]] which results in decreased expression of NOC3L mRNA (PMID 32699268)
- [Acrolein co-treated with methacrylaldehyde co-treated with alpha-pinene co-treated with Ozone] results in increased oxidation of NOL10 mRNA (PMID 32699268)
- [Air Pollutants results in increased abundance of [Acrolein co-treated with methacrylaldehyde co-treated with alpha-pinene co-treated with Ozone]] which results in increased oxidation of NOL10 mRNA (PMID 32699268)
- [Acrolein co-treated with methacrylaldehyde co-treated with alpha-pinene co-treated with Ozone] results in increased oxidation of NOL6 mRNA (PMID 32699268)
- [Air Pollutants results in increased abundance of [Acrolein co-treated with methacrylaldehyde co-treated with alpha-pinene co-treated with Ozone]] which results in increased oxidation of NOL6 mRNA (PMID 32699268)
- [Acrolein co-treated with methacrylaldehyde co-treated with alpha-pinene co-treated with Ozone] results in decreased expression of NOL8 mRNA (PMID 32699268)
- [Air Pollutants results in increased abundance of [Acrolein co-treated with methacrylaldehyde co-treated with alpha-pinene co-treated with Ozone]] which results in decreased expression of NOL8 mRNA (PMID 32699268)
- [Acrolein co-treated with methacrylaldehyde co-treated with alpha-pinene co-treated with Ozone] results in increased oxidation of NOLC1 mRNA (PMID 32699268)
- [Air Pollutants results in increased abundance of [Acrolein co-treated with methacrylaldehyde co-treated with alpha-pinene co-treated with Ozone]] which results in increased oxidation of NOLC1 mRNA (PMID 32699268)
- [Acrolein co-treated with methacrylaldehyde co-treated with alpha-pinene co-treated with Ozone] results in increased oxidation of NONO mRNA (PMID 32699268)
- [Air Pollutants results in increased abundance of [Acrolein co-treated with methacrylaldehyde co-treated with alpha-pinene co-treated with Ozone]] which results in increased oxidation of NONO mRNA (PMID 32699268)
- [Acrolein co-treated with methacrylaldehyde co-treated with alpha-pinene co-treated with Ozone] results in increased oxidation of NOP14 mRNA (PMID 32699268)
- [Air Pollutants results in increased abundance of [Acrolein co-treated with methacrylaldehyde co-treated with alpha-pinene co-treated with Ozone]] which results in increased oxidation of NOP14 mRNA (PMID 32699268)
- [Acrolein co-treated with methacrylaldehyde co-treated with alpha-pinene co-treated with Ozone] results in increased oxidation of NOP2 mRNA (PMID 32699268)
- [Air Pollutants results in increased abundance of [Acrolein co-treated with methacrylaldehyde co-treated with alpha-pinene co-treated with Ozone]] which results in increased oxidation of NOP2 mRNA (PMID 32699268)
- [Acrolein co-treated with methacrylaldehyde co-treated with alpha-pinene co-treated with Ozone] results in increased oxidation of NOP56 mRNA (PMID 32699268)
- [Air Pollutants results in increased abundance of [Acrolein co-treated with methacrylaldehyde co-treated with alpha-pinene co-treated with Ozone]] which results in increased oxidation of NOP56 mRNA (PMID 32699268)
- [Acrolein co-treated with methacrylaldehyde co-treated with alpha-pinene co-treated with Ozone] results in decreased expression of NORAD mRNA (PMID 32699268)
- [Air Pollutants results in increased abundance of [Acrolein co-treated with methacrylaldehyde co-treated with alpha-pinene co-treated with Ozone]] which results in decreased expression of NORAD mRNA (PMID 32699268)
- [Acrolein co-treated with methacrylaldehyde co-treated with alpha-pinene co-treated with Ozone] results in decreased expression of NOTCH2 mRNA (PMID 32699268)
- [Air Pollutants results in increased abundance of [Acrolein co-treated with methacrylaldehyde co-treated with alpha-pinene co-treated with Ozone]] which results in decreased expression of NOTCH2 mRNA (PMID 32699268)
- [Acrolein co-treated with methacrylaldehyde co-treated with alpha-pinene co-treated with Ozone] results in increased expression of NOTCH2NLC mRNA (PMID 32699268)
- [Air Pollutants results in increased abundance of [Acrolein co-treated with methacrylaldehyde co-treated with alpha-pinene co-treated with Ozone]] which results in increased expression of NOTCH2NLC mRNA (PMID 32699268)
- [Acrolein co-treated with methacrylaldehyde co-treated with alpha-pinene co-treated with Ozone] results in increased oxidation of NPAT mRNA (PMID 32699268)
- [Air Pollutants results in increased abundance of [Acrolein co-treated with methacrylaldehyde co-treated with alpha-pinene co-treated with Ozone]] which results in increased oxidation of NPAT mRNA (PMID 32699268)
- [Acrolein co-treated with methacrylaldehyde co-treated with alpha-pinene co-treated with Ozone] results in increased oxidation of NPC2 mRNA (PMID 32699268)
- [Air Pollutants results in increased abundance of [Acrolein co-treated with methacrylaldehyde co-treated with alpha-pinene co-treated with Ozone]] which results in increased oxidation of NPC2 mRNA (PMID 32699268)
- [Acrolein co-treated with methacrylaldehyde co-treated with alpha-pinene co-treated with Ozone] results in increased oxidation of NPHP3 mRNA (PMID 32699268)
- [Air Pollutants results in increased abundance of [Acrolein co-treated with methacrylaldehyde co-treated with alpha-pinene co-treated with Ozone]] which results in increased oxidation of NPHP3 mRNA (PMID 32699268)
- [Acrolein co-treated with methacrylaldehyde co-treated with alpha-pinene co-treated with Ozone] results in decreased expression of NPIPB5 mRNA (PMID 32699268)
- [Air Pollutants results in increased abundance of [Acrolein co-treated with methacrylaldehyde co-treated with alpha-pinene co-treated with Ozone]] which results in decreased expression of NPIPB5 mRNA (PMID 32699268)
- [Acrolein co-treated with methacrylaldehyde co-treated with alpha-pinene co-treated with Ozone] results in increased expression of and results in increased oxidation of NPLOC4 mRNA (PMID 32699268)
- [Air Pollutants results in increased abundance of [Acrolein co-treated with methacrylaldehyde co-treated with alpha-pinene co-treated with Ozone]] which results in increased expression of and results in increased oxidation of NPLOC4 mRNA (PMID 32699268)
- [Acrolein co-treated with methacrylaldehyde co-treated with alpha-pinene co-treated with Ozone] results in increased oxidation of NPM3 mRNA (PMID 32699268)
- [Air Pollutants results in increased abundance of [Acrolein co-treated with methacrylaldehyde co-treated with alpha-pinene co-treated with Ozone]] which results in increased oxidation of NPM3 mRNA (PMID 32699268)
- [Acrolein co-treated with methacrylaldehyde co-treated with alpha-pinene co-treated with Ozone] results in decreased expression of NPRL3 mRNA (PMID 32699268)
- [Air Pollutants results in increased abundance of [Acrolein co-treated with methacrylaldehyde co-treated with alpha-pinene co-treated with Ozone]] which results in decreased expression of NPRL3 mRNA (PMID 32699268)
- [Acrolein co-treated with methacrylaldehyde co-treated with alpha-pinene co-treated with Ozone] results in increased oxidation of NR3C1 mRNA (PMID 32699268)
- [Air Pollutants results in increased abundance of [Acrolein co-treated with methacrylaldehyde co-treated with alpha-pinene co-treated with Ozone]] which results in increased oxidation of NR3C1 mRNA (PMID 32699268)
- [Acrolein co-treated with methacrylaldehyde co-treated with alpha-pinene co-treated with Ozone] results in increased oxidation of NRDC mRNA (PMID 32699268)
- [Air Pollutants results in increased abundance of [Acrolein co-treated with methacrylaldehyde co-treated with alpha-pinene co-treated with Ozone]] which results in increased oxidation of NRDC mRNA (PMID 32699268)
- [Acrolein co-treated with methacrylaldehyde co-treated with alpha-pinene co-treated with Ozone] results in increased expression of NRSN2 mRNA (PMID 32699268)
- [Air Pollutants results in increased abundance of [Acrolein co-treated with methacrylaldehyde co-treated with alpha-pinene co-treated with Ozone]] which results in increased expression of NRSN2 mRNA (PMID 32699268)
- [Acrolein co-treated with methacrylaldehyde co-treated with alpha-pinene co-treated with Ozone] results in decreased expression of NSD1 mRNA (PMID 32699268)
- [Air Pollutants results in increased abundance of [Acrolein co-treated with methacrylaldehyde co-treated with alpha-pinene co-treated with Ozone]] which results in decreased expression of NSD1 mRNA (PMID 32699268)
- [Acrolein co-treated with methacrylaldehyde co-treated with alpha-pinene co-treated with Ozone] results in decreased expression of and results in increased oxidation of NSD2 mRNA (PMID 32699268)
- [Air Pollutants results in increased abundance of [Acrolein co-treated with methacrylaldehyde co-treated with alpha-pinene co-treated with Ozone]] which results in decreased expression of and results in increased oxidation of NSD2 mRNA (PMID 32699268)
- [Acrolein co-treated with methacrylaldehyde co-treated with alpha-pinene co-treated with Ozone] results in increased expression of NT5C2 mRNA (PMID 32699268)
- [Air Pollutants results in increased abundance of [Acrolein co-treated with methacrylaldehyde co-treated with alpha-pinene co-treated with Ozone]] which results in increased expression of NT5C2 mRNA (PMID 32699268)
- [Acrolein co-treated with methacrylaldehyde co-treated with alpha-pinene co-treated with Ozone] results in decreased expression of NT5C3A mRNA (PMID 32699268)
- [Air Pollutants results in increased abundance of [Acrolein co-treated with methacrylaldehyde co-treated with alpha-pinene co-treated with Ozone]] which results in decreased expression of NT5C3A mRNA (PMID 32699268)
